Data on one enzyme class from the literature (BRENDA)
Natural substrates and products in Inula hupehensis: germacra-1(10),4,11(13)-trien-12-oate + [reduced NADPH-hemoprotein reductase] + O2 -> 8beta-hydroxygermacra-1(10),4,11(13)-trien-12-oate + [oxidized NADPH-hemoprotein reductase] + H2O (the enzyme is involved in the biosynthesis of C12,8alpha-sesquiterpene lactone) [Gou 2018]
Substrates and products in Inula hupehensis: germacra-1(10),4,11(13)-trien-12-oate + [reduced NADPH-hemoprotein reductase] + O2 -> 8beta-hydroxygermacra-1(10),4,11(13)-trien-12-oate + [oxidized NADPH-hemoprotein reductase] + H2O (germacra-1(10),4,11(13)-trien-12-oate i.e. germacrene A acid) [Gou 2018]
Cofactors in Inula hupehensis: cytochrome P-450 (heme-thiolate protein) [Gou 2018]
Function in Inula hupehensis: metabolism (the enzyme is involved in the biosynthesis of C12,8alpha-sesquiterpene lactone) [Gou 2018]
Source tissue in Inula hupehensis: flower (the highest level of CYP71BL6 transcript is observed in the leaves with relatively lower expression in the flowers, and much lower levels in the stems and roots) [Gou 2018]; leaf (the highest level of CYP71BL6 transcript is observed in the leaves with relatively lower expression in the flowers, and much lower levels in the stems and roots) [Gou 2018]; root (the highest level of CYP71BL6 transcript is observed in the leaves with relatively lower expression in the flowers, and much lower levels in the stems and roots) [Gou 2018]; stem (the highest level of CYP71BL6 transcript is observed in the leaves with relatively lower expression in the flowers, and much lower levels in the stems and roots) [Gou 2018]
pH optimum in Inula hupehensis: 7.5 (assay at) [Gou 2018]
Temperature optimum in Inula hupehensis: 28 °C (assay at) [Gou 2018]
Cloning in Inula hupehensis: expression in yeast [Gou 2018]
Natural substrates and products in Helianthus annuus: germacra-1(10),4,11(13)-trien-12-oate + [reduced NADPH-hemoprotein reductase] + O2 -> 8beta-hydroxygermacra-1(10),4,11(13)-trien-12-oate + [oxidized NADPH-hemoprotein reductase] + H2O [Frey 2018, Ikezawa 2011]
Substrates and products in Helianthus annuus: germacra-1(10),4,11(13)-trien-12-oate + [reduced NADPH-hemoprotein reductase] + O2 -> 8beta-hydroxygermacra-1(10),4,11(13)-trien-12-oate + [oxidized NADPH-hemoprotein reductase] + H2O (germacra-1(10),4,11(13)-trien-12-oate i.e. germacrene A acid) [Frey 2018, Ikezawa 2011]
Cofactors in Helianthus annuus: cytochrome P-450 (heme-thiolate protein) [Frey 2018, Ikezawa 2011]
Function in Helianthus annuus: evolution (HaG8H appears to be restricted to the Heliantheae and possibly some other tribes in the Asteroideae subfamily) [Ikezawa 2011]
Cloning in Helianthus annuus: coexpression of HaG8H with the enzyme combination HaGAS1 + HaGAO in Nicotiana benthamiana leaves results in the formation of the lactonized version inunolide [Frey 2018]; sunflower HaG8H and LsCOS are coexpressed with Artemisia annua CPR in pESCUra vector [Ikezawa 2011]
Natural substrates and products in Helianthus annuus cv. HA300: germacra-1(10),4,11(13)-trien-12-oate + [reduced NADPH-hemoprotein reductase] + O2 -> 8beta-hydroxygermacra-1(10),4,11(13)-trien-12-oate + [oxidized NADPH-hemoprotein reductase] + H2O [Ikezawa 2011]
Substrates and products in Helianthus annuus cv. HA300: germacra-1(10),4,11(13)-trien-12-oate + [reduced NADPH-hemoprotein reductase] + O2 -> 8beta-hydroxygermacra-1(10),4,11(13)-trien-12-oate + [oxidized NADPH-hemoprotein reductase] + H2O (germacra-1(10),4,11(13)-trien-12-oate i.e. germacrene A acid) [Ikezawa 2011]

Enzyme: EC 1.14.14.168: germacrene A acid 8beta-hydroxylase.
Synonyms: CYP71BL1, CYP71BL6, GAA 8beta-hydroxylase, GAA 8x03-hydroxylase, HaG8H
BRENDA pathways: sesquiterpene lactone biosynthesis
MetaCyc pathways: costunolide biosynthesis
Protein in Inula hupehensis: studied in [Gou 2018]
Names used in Inula hupehensis: CYP71BL6 [Gou 2018]
Protein in Helianthus annuus: CYP71BL1 (F8S1H3) [Frey 2018, Ikezawa 2011]
Names used in Helianthus annuus: CYP71BL1 [Frey 2018, Ikezawa 2011]; GAA 8beta-hydroxylase [Frey 2018]; HaG8H [Frey 2018, Ikezawa 2011]; GAA 8x03-hydroxylase [Ikezawa 2011]
Protein in Helianthus annuus cv. HA300: CYP71BL1 (F8S1H3) [Ikezawa 2011]

References:
[Frey 2018] Frey, M.; Schmauder, K.; Pateraki, I.; Spring, O. Biosynthesis of eupatolide-A metabolic route for sesquiterpene lactone formation involving the P450 enzyme CYP71DD6 (2018), ACS Chem. Biol., 13, 1536-1543 .
[Ikezawa 2011] Ikezawa, N.; Goepfert, J.C.; Nguyen, D.T.; Kim, S.U.; OMaille, P.E.; Spring, O.; Ro, D.K. Lettuce costunolide synthase (CYP71BL2) and its homolog (CYP71BL1) from sunflower catalyze distinct regio- and stereoselective hydroxylations in sesquiterpene lactone metabolism (2011), J. Biol. Chem., 286, 21601-21611 .
[Gou 2018] Gou, J.; Hao, F.; Huang, C.; Kwon, M.; Chen, F.; Li, C.; Liu, C.; Ro, D.K.; Tang, H.; Zhang, Y. Discovery of a non-stereoselective cytochrome P450 catalyzing either 8alpha- or 8beta-hydroxylation of germacrene A acid from the Chinese medicinal plant, Inula hupehensis (2018), Plant J., 93, 92-106 .